Caption: Glucose and Glutamine Targeting for the Metabolic Management of CancerMost if not all tumor cells, regardless of tissue origin, are largely dependent on glucose and glutamine for ATP synthesis, growth,and survival (; ). ATP synthesis through SLP in the cell cytoplasm (glycolysis) and in the TCA cycle (glutaminolysis) will compensate for diminished ATP synthesis arising from defective OxPhos or hypoxia that occurs in many tumors. The calorie-restricted ketogenic diet (KD-R) will reduce glucose carbons for both the glycolytic pathway and the pentose phosphate pathway (PPP) that supply ATP and metabolic precursors for synthesis of glutathione, lipids, and nucleotides. Glutaminase inhibitors, like 6-diazo-5-oxo-L-norleucine (DON), will deplete glutamate and the glutamine-derived amide nitrogen needed for ammonia and nucleotide synthesis (). Depletion of glutamine-derived glutamate will reduce anapleurotic carbons to the TCA cycle through α-KG for protein synthesis, while also reducing energy production through the succinyl-CoA ligase reaction in the TCA cycle. Glutamine-derived glutamate is also used for glutathione production, which protects tumor cells from oxidative stress. The KD-R + DON will make tumor cells vulnerable to lethal oxidative stress. The simultaneous targeting of glucose and glutamine, using the KD-R + DON, will thus starve tumor cells of ATP synthesis while also blocking their ability to synthesize lipids, proteins, and nucleotides. Metabolic starvation could also reduce extracellular acidification through reduction of lactate and succinate, the end products of glucose and glutamine fermentation, respectively. The elevation of non-fermentable ketone bodies is tumor cell toxic and is unable to replace glucose and glutamine for energy. Importantly, ketone bodies protect normal cells from oxidative stress while providing an alternative energy source to glucose. Figure and legend modified with permission from (; ).
Paper: On the Origin of ATP Synthesis in Cancer. Thomas N. Seyfried, et al. iScience. 2020 Nov 20;23(11):101761. PMC7677709, Figure 5
Pathway figure: Glucose and Glutamine Targeting for the Metabolic Management of CancerMost if not all tumor cells, regardless of tissue origin, are largely dependent on glucose and glutamine for ATP synthesis, growth,and survival (; )
